NsrR regulon
Psychrobacter sp. PRwf-1, RegPrecise 3

Biological process: Nitrosative stress response
Effector: Nitric oxide
Regulator family: Rrf2
Regulator locus tag: PsycPRwf_0763
Regulog: NsrR - Moraxellaceae
Regulator type: Transcription factor
Regulation mode: repressor
Size: 3 genes in 3 operons
Method: comparative genomics reconstruction; positions are relative to the first gene's start codon

Regulated operons:
- nnrS. Site: ACATTCATTATAAATACATCT at -135 (score 6.3). Genes: nnrS (PsycPRwf_0765): NnrS protein involved in response to NO.
- norB. Sites: ACATTCATTTTAAATGAATGT at -188 (score 6.5); ACATTCATTTTAAATGAATCT at -53 (score 6.8). Genes: norB (PsycPRwf_1520): Nitric-oxide reductase (EC 1.7.99.7), quinol-dependent.
- hmp. Site: AGATTCATTTGAAATGAATCT at -142 (score 6.9). Genes: hmp (PsycPRwf_0670): Flavohemoprotein (Hemoglobin-like protein) (Flavohemoglobin) (Nitric oxide dioxygenase) (EC 1.14.12.17).
